Drug group: Metoprolol
KEGG drug group DG00313

## Class
- Cardiovascular agent
- DG01466  Adrenergic receptor antagonist
- DG01464  beta-Adrenergic receptor antagonist (Beta blocker)
- DG01461  beta1-Adrenergic receptor antagonist
- DG01653  Antiarrhythmics
- DG01806  Class II antiarrhythmic agent
- DG03231  Antihypertensive
- Metabolizing enzyme substrate
- DG01644  CYP2D6 substrate

## Members
- D02358  Metoprolol (USAN/INN)
- D00601  Metoprolol tartrate (JP19/USP)  <JP/US>
- D00635  Metoprolol succinate (USP)  <US>
- D05011  Metoprolol fumarate (USP)

## Comment
- ATC code: C07AB02
